Reactions and enzymes of one metabolic pathway
- H2:CoB-CoM heterodisulfide,ferredoxin reductase (EC 1.8.98.5): 2 reduced ferredoxin [iron-sulfur] cluster + CoB + CoM + 2 H+ = 2 H2 + 2 oxidized ferredoxin [iron-sulfur] cluster + CoM-S-S-CoB
   note: natural substrates, generic, protein
   ids: MetaCyc RXN-18521; BRENDA BR52241
Gene names in square brackets are Swiss-Prot proteins with that EC number.

Pathway: coenzyme B/coenzyme M regeneration IV (H2-dependent) (MetaCyc pathway; reactions matched in BKMS-react)